Tobacco Smoke Pollution (part 4 of 9)
Homo sapiens, Comparative Toxicogenomics Database, MeSH D014028

- COPA, CORO1B, CORO1C, COTL1, COX6B1, CP, CPD, CPM, CPNE2, CPNE3, CPNE8, CPPED1, CRABP2, CRB3, CRELD1, CRIP2, CRK, CRKL, CRYM, CRYZ, CS, CSNK1G1, CSNK1G3, CSNK2B, CSRP1, CST3, CST6, CSTB, CTBS, CTHRC1, CTNNA1, CTNNB1, CTNND1, CTSA, CTSB, CTSC, CTSD, CTSH, CTSS, CTSZ, CTTN, CUTA, CX3CL1, CXCL1, CXCL3, CXCL5, CXCL6, CXCL8, CYB5R2, CYBRD1, CYCS, CYFIP1, CYRIB, CYSTM1, DAG1, DAPK1, DBI, DBN1, DBNL, DCBLD2, DCD, DCN, DCTN1, DCTPP1, DCXR, DDAH2, DDB1, DDR1, DDT, DDX39B, DDX3X, DECR1, DENND1A, DENR, DHRS9, DIABLO, DIAPH1, DIP2B, DKK3, DLD, DLG1, DLST, DNAJA1, DNAJB1, DNAJB2, DNAJC5, DNASE1L1, DNASE2, DNM1L, DNM2, DOCK9, DOP1B, DPP3, DPP4, DPP7, DPYSL5, DSC2, DSG1, DSG2, DSG3, DSP, DSTN, DUOX2, DYNC1H1, DYNC1I2, DYNLL1, ECH1, ECI1, ECM1, ECPAS, EDF1, EEA1, EEF1A1, EEF1B2, EEF1D, EEF1G, EEF2, EFEMP1, EFEMP2, EFHD2, EFNA1, EFNB1, EGFR, EHD1, EHD2, EHD3, EHD4, EIF2S1, EIF2S2, EIF3B, EIF3CL, EIF3H, EIF4A1, EIF4B, EIF4H, EIF5A, EIF6, ELOB, ELOC, EMILIN1, EMILIN2, EML2, ENDOD1, ENO1, ENOPH1, ENTPD3, EPB41L1, EPCAM, EPDR1, EPHA2 (PMID 30291989)
- EPPK1, EPRS1, EPS8, EPS8L1, EPS8L2, ERAP1, ERAP2, ERH, ERO1A, ERP29, ERP44, ESD, ETFA, EVPL, EZR, F11R, F3, FABP5, FAH, FAHD1, FAM114A1, FAM177A1, FAM3C, FAM3D, RIPOR1, FAM81B, SACK1A, FASN, FAT3, FBLN1, FBLN2, FBLN5, FBN1, FBP1, FBP2, FCGBP, FDPS, FER1L6, FGD2, FGFBP1, FH, FKBP1A, FKBP2, FKBP4, FLII, FLNA, FLNB, FLOT1, FLOT2, FMOD, FN1, FNBP1L, FNTA, FOLR1, FRK, FRMPD1, FSCN1, FST, FSTL1, FSTL3, FTH1, FTL, FUBP1, FUCA1, FUCA2, FUT5, FYCO1, G6PD, GAA, GALNS, GALNT1, GALNT2, GALNT3, GALNT5, GALNT6, GALNT7, GANAB, GAPDH, GARS1, GBA1, GBP6, GC, GCNT3, GDA, GDF15, GDF2, GDI1, GDI2, GFPT1, GFUS, GGCT, GGH, GGPS1, GGT1, GGT5, GIPC1, GLA, GLB1, GLG1, GLIPR2, GLO1, GLOD4, GLRX, GLTP, GLUD1, GLUL, GM2A, GNA11, GNA13, GNA15, GNAI1, GNAI2, GNAI3, GNAQ, GNAS, GNB1, GNB2, GNG10, GNG12, GNG5, GNS, GOLGA7, GOLM1, GOT1, GOT2, GPC1, GPC4, GPI, GPRC5A, GPRC5B, GPRC5C, GPX1, GPX3, GPX4, GRB2, GREM1, GRN, GSN, GSR, GSS, GSTA1, GSTCD, GSTM3, GSTO1, GSTP1, H1-0, H1-2, H2AC4, H2AX, H2BC11 (PMID 30291989)
- H2BC12, H3-3A, H4C1, HAGH, HARS1, HBA1, HBD, HCFC1, HDGF, HEBP1, HEBP2, HEXA, HEXB, HIBADH, HINT1, HK1, HLA-A, HLA-B, HLA-C, HLA-DMB, HMGA1, HMGA2, HMGB1, HMGCS1, HMGN1, HNRNPA1, HNRNPA2B1, HNRNPA3, HNRNPAB, HNRNPC, HNRNPD, HNRNPH1, HNRNPH3, HNRNPK, HNRNPUL2, HOMER1, HOMER3, HPCAL1, HPGD, HPX, HRNR, HSH2D, HSP90AA1, HSP90AB1, HSP90B1, HSPA1B, HSPA4, HSPA5, HSPA8, HSPA9, HSPB1, HSPD1, HSPE1, HSPG2, HSPH1, HTRA1, HTRA2, HYOU1, ICAM1, IDE, IDH1, IDO1, IDS, IFI30, IGBP1, IGF2, IGF2R, IGFBP2, IGFBP3, IGFBP4, IGFBP5, IGFBP6, IGFBP7, IGHA1, IGHG3, IGLL5, IGLV1-47, IL18, IL18R1, IL1R1, IL1RAP, IL33R, IL1RN, IL36G, IL6ST, ILF2, ILF3, ILK, IMMT, IMPA1, INCENP, INHBA, INPP5A, INS-IGF2, IPO5, IQGAP1, ISG20, IST1, ISYNA1, ITCH, ITGA2, ITGA3, ITGA5, ITGA6, ITGAV, ITGB1, ITGB4, ITGB6, ITIH1, ITIH2, ITIH3, ITIH4, IVL, JCHAIN, JPT1, JUP, KAT2B, KATNAL2, KHDRBS1, KIAA0513, KIF5B, KLK10, KLK11, KLK13, KLK6, KLK7, KMT2A, KNG1, KPNB1, KPRP, KRAS, KRT1, KRT10, KRT13, KRT14, KRT15, KRT16, KRT17, KRT18, KRT19, KRT2, KRT23, KRT3, KRT4, KRT5, KRT6A, KRT6B, KRT7, KRT73, KRT8 (PMID 30291989)
- KRT9, KTN1, KYNU, LAD1, LAMA1, LAMA2, LAMA3, LAMA4, LAMA5, LAMB1, LAMB2, LAMB3, LAMC1, LAMC2, LAMP1, LAMP2, LANCL1, LAP3, LASP1, LBP, LCN2, LCT, LDHA, LDHB, LDLR, LDLRAP1, LEPR, LGALS1, LGALS3, LGALS3BP, LGALS7, LGALS8, LGALS9, LGMN, LHPP, LIF, LIMA1, LIN7C, LINC00862, LITAF, LMAN2, LMNA, LMNB2, LMO7, LNPEP, LONRF1, LOXL2, LOXL4, LRG1, LRP1, LRRC59, LRRCC1, LSR, LTA4H, LTBP1, LTBP2, LTBP3, LTBP4, LTF, LUM, LY6D, LY75, LYN, LYNX1, LYPD2, LYPD3, LYPLA1, LYPLA2, MACC1, MACROH2A1, MAL2, MAN1B1, MAN2A1, MAN2B1, MAN2B2, MANBA, MANF, MANSC1, MAP2K2, MAP4, MAP4K4, MAPK1, MAPK13, MARCKS, MARCKSL1, MAT2A, MATR3, MCAM, MCTS1, MDH1, MDH2, MDK, ME1, ME3, MEAK7, MELTF, MET, MFGE8, MICALL1, MIEN1, MIF, MINK1, MISP, MMP10, MMP14, MOB1B, MRC2, MSH5, MSLN, MSMB, MSN, MTAP, MTM1, MTPN, MUC1, MUC16, MUC4, MUC5AC, MVB12A, MVP, MYADM, MYDGF, MYH10, MYH14, MYH2, MYH9, MYL12B, MYL6, MYO18A, MYO1B, MYO1C, MYO1D, MYO5B, MYO6, MYOF, NAA10, NAGA, NAMPT, NANS, NAP1L1, NAP1L4, NAP1L5, NAPA, NAPG, NCCRP1, NCKAP1, NUCLEOLIN, NCSTN, NDRG2, NDUFAB1 (PMID 30291989)
- NEBL, NECTIN2, NECTIN4, NEDD8, NEO1, NF2, NGDN, NHERF1, NHERF2, NIBAN2, NID1, NID2, NIF3L1, NIPSNAP3A, NIT1, NIT2, NME1, NME2, NMT1, NOMO2, NOTCH2, NOTCH3, NPC2, NPEPPS, NPLOC4, NPM1, NQO1, NRBP1, NRG1, NRP1, NRP2, NT5E, NTN1, NTN4, NUCB1, NUCKS1, NUDC, NUDT5, NUP210, NUP62, NUTF2, NXN, OAT, OCLN, OGDH, OLA1, OLFM4, OR5AK2, OSBP, OSTF1, OTOGL, OTUB1, OXSR1, P2RY2, P4HB, PA2G4, PABPC1, PACSIN2, PACSIN3, PAEP, PAFAH1B1, PAFAH1B2, PAG1, PALM, PALS1, PAM, PAPPA, PARK7, PATJ, PAWR, PCBD1, PCBP1, PCBP2, PCDHGB5, PCLO, PCMT1, PCNX4, PCOLCE, PDAP1, PDCD10, PDCD5, PDCD6, PDCD6IP, PDIA3, PDIA4, PDIA6, PDLIM1, PDLIM5, PDLIM7, PDXK, PDZD2, PDZK1IP1, PEA15, PEBP1, PEPD, PFDN5, PFKP, PFN1, PFN2, PGAM1, PGAM5, PGD, PGK1, PGLS, PGM1, PGM2, PGM3, PHB1, PHB2, PHLDA2, PHLDA3, PI3, PIGR, PIK3C3, PIK3IP1, PIP, PIP4K2C, PITPNA, PITPNB, PKD1L3, PKM, PKN2, PLAT, PLAU, PLAUR, PLBD2, PLCB3, PLCD1, PLCD3, PLCH1, PLEC, PLG, PLIN3, PLOD1, PLOD3, PLP2, PLPP2, PLS1, PLS3, PLSCR1, PLSCR3, PLTP, PLXDC2, PLXNB2, PLXND1, PNP, PODXL, POSTN, POTEI, POTEJ (PMID 30291989)
- PPA1, PPARD, PPFIA1, PPIA, PPIB, PPIC, PPL, PPP1CB, PPP1CC, PPP1R12B, PPP1R16A, PPP1R7, PPP2CA, PPP2CB, PPP2R1A, PPP2R2A, PPP3CA, PRDX1, PRDX2, PRDX3, PRDX4, PRDX5, PRDX6, PREP, PRG4, PRIM2, PRKACA, PRKCSH, PRMT5, PRNP, PROM1, PROM2, PROSER2, PRRC1, PRRC2C, PRSS1, PRSS22, PRSS8, PSAP, PSAT1, PSMA1, PSMA2, PSMA3, PSMA4, PSMA5, PSMA6, PSMA7, PSMB1, PSMB10, PSMB2, PSMB3, PSMB4, PSMB5, PSMB6, PSMB7, PSMB8, PSMC2, PSMC4, PSMD1, PSMD10, PSMD11, PSMD2, PSMD3, PSME1, PSME2, PSTPIP2, PTGES3, PTGFRN, PTGR1, PTK7, PTMS, PTP4A1, PTPN11, PTPN23, PTPRJ, PTPRK, PTTG1IP, PTX3, PURA, PVR, PXDN, PYCARD, PYGB, PYGL, QARS1, QPCT, QSOX1, RAB10, RAB11B, RAB11FIP1, RAB13, RAB14, RAB1A, RAB1B, RAB21, RAB22A, RAB25, RAB27B, RAB2A, RAB35, RAB3D, RAB43, RAB5A, RAB5B, RAB5C, RAB6A, RAB6C, RAB7A, RAB8A, RAB8B, RABGGTA, RAC1, RACK1, RAD21L1, RAD23B, RAD50, RAET1G, RALA, RALB, RAN, RANBP1, RANBP6, RAP1A, RAP1B, RAP2B, RAP2C, RARRES1, RARRES2, RARS1, RASSF7, RBP1, RBP4, RCN1, RCN3, RDX, REEP5, REXO2, REXO5, RFC1, RFTN1, RHEB, RHOA, RHOB, RHOC, RHOF, RHOG, RIT1, RNASET2, RND3, RNH1 (PMID 30291989)
- RNPEP, RP2, RPL13, RPL5, RPL6, RPLP0, RPLP1, RPLP2, RPS13, RPS16, RPS17, RPS2, RPS25, RPS27A, RPS28, RPS3, RPS3A, RPS5, RPSA, RRAS, RRAS2, RRBP1, RSU1, RTCA, S100A10, S100A11, S100A13, S100A14, S100A16, S100A2, S100A4, S100A6, S100A7, S100A8, S100A9, S100P, SAA1, SAA2, SACS, SARS1, SBSN, SCEL, SCGB1A1, SCIN, SCP2, SCRN1, SDC1, SDC4, SDCBP, SDCBP2, SDF4, SEC14L2, SEC23A, SEC31A, SELENBP1, SEMA3F, SEMA4B, SEMA7A, SEPTIN11, SEPTIN2, SEPTIN7, SEPTIN8, SEPTIN9, SERBP1, SERINC5, SERPINA3, SERPINB1, SERPINB2, SERPINB3, SERPINB4, SERPINB5, SERPINB6, SERPINB7, SERPINC1, SERPINE1, SERPINE2, SERPINF1, SERPINF2, SERPING1, SERPINH1, SET, SEZ6L2, SFN, SFPQ, SGTA, SH2D4A, SH3BGRL, SH3BGRL3, SH3BP4, SH3GL1, SH3KBP1, SIAE, SIRPA, SKP1, SLC11A2, SLC15A1, SLC15A2, SLC16A3, SLC1A1, SLC1A5, SLC20A2, SLC25A3, SLC26A4, SLC2A1, SLC34A2, SLC37A2, SLC3A2, SLC44A2, SLC44A4, SLC52A3, SLC5A5, SLC6A14, SLIT1, SLK, SLPI, SMAD3, SMIM22, SMPDL3A, SNAP23, SND1, SNRNP200, SNRPD3, SNRPF, SNX9, SOD1, SOD2, SORBS3, SORT1, SPARC, SPARCL1, SPINT1, SPINT2, SPIRE2, SPRR1A, SPRR1B, SPRR2A, SPRR2D, SPRR3, SPTAN1, SPTBN1, SRC, SRGAP1, SRI, SRP14, SRPX2, SRSF1, SSB, SSBP1, SSC5D, ST13 (PMID 30291989)
- ST14, ST6GALNAC1, STAT3, STC1, STC2, STEAP4, STIP1, STK10, STK24, STK25, STK26, STK3, STMN1, STOM, STRA6, STRAP, STX12, STX3, STX7, STXBP2, SUMO2, SUSD2, SWAP70, SYNCRIP, SYTL1, SYTL2, SYTL4, TACC2, TACSTD2, TAGLN, TAGLN2, TALDO1, TAOK1, TAOK2, TAOK3, TARS1, TBC1D10A, TBC1D10B, TBCA, TCN1, TCN2, TCP1, TES, TF, TFF1, TFF3, TFG, TFPI, TFPI2, TGFB2, TGFBI, TGM1, TGM2, TGOLN2, TGS1, THBS1, THBS2, TIGAR, TIMP1, TIMP2, TINAGL1, TJP1, TJP2, TK2, TKT, TLN1, TLR2, TMBIM1, TMC4, TMC5, TMED10, TMED2, TMED9, TMEM132A, TMEM238, CDC50A, CDC50B, TMOD2, TMOD3, TMPRSS2, TMSB4X, TNC, TNFAIP2, TNFAIP6, TNFAIP8, TNFRSF10C, TNFRSF11B, TNPO1, TOLLIP, TOM1, TOM1L1, TOP1, TOR3A, TP53I3, TPBG, TPD52, TPI1, TPM1, TPM3, TPM4, TPP1, TPR, TPT1, TRAF3IP3, TRAPPC3, TRIOBP, TRIP10, TSG101, TSPAN1, TSPAN6, TSPAN8, TTC9, TTN, TTR, TTYH3, TUBA1A, TUBA4A, TUBB, TUBB3, TUBB4B, TWF1, TWF2, TWSG1, TXN, TXNDC17, TXNDC5, TXNRD1, TXNRD2, TYMP, UBA1, UBE2D2, UBE2K, UBE2L3, UBE2N, UBE2V1, UBL3, UBQLN2, UBTD2, UBXN6, UCHL1, UCHL3, UFD1, UFM1, UGDH, UGGT1, UGP2, UPK1B, UPK3BL1, UQCRC1, USO1 (PMID 30291989)
- USP14, USP5, USP6NL, VAMP2, VAMP5, VAMP8, VAPA, VASN, VASP, VAT1, VBP1, VCAN, VCL, VCP, VDAC1, VILL, VIM, VMO1, VNN2, VPS25, VPS26A, VPS28, VPS29, VPS35, VPS37B, VPS4A, VPS4B, VSIR, VSTM2L, VTA1, VTCN1, VTN, VWA1, VWA5A, WARS1, WASF2, WASHC4, WASL, WBP2, WDR1, WFDC2, WNT5A, WWP2, XPNPEP1, XRCC5, XRCC6, YBX1, YES1, YIPF3, YKT6, YWHAB, YWHAE, YWHAG, YWHAH, YWHAQ, YWHAZ, ZC3HAV1, ZCCHC3, TUT7, ZFHX4, ZG16B, ZNF185, ZNF44, ZNF791, ZYX (PMID 30291989)
- CSF3, VEGFA (PMID 29505817)

Tobacco Smoke Pollution affects the expression of mRNA:
- AADACP1, LMTK1, ABCG2, ABI3BP, ACP2, ACP3, ACP5, ADA, ADAMTSL5, ADGRG3, ADGRV1, ADPRHL1, AGBL4, AGFG2, AGR2, AIF1L, AK4, AKAP1, AKAP3, ALDH1L2, ALOX15B, ALOX5, ALPL, AMH, AMOTL1, ANKRD22, ANKRD29, ANKRD36B, ANO1, ANO7, ANO8, ANXA9, AP5S1, APOBR, APOD, AQP6, ARHGAP10, ARHGAP30, ARHGAP40, ARHGDIB, ARHGEF16, ARHGEF26, ARHGEF26-AS1, ARHGEF40, ARL13B, ARL4C, ATG4C, AZIN1, B3GNT5, BAG2, BATF, BBS9, BDKRB1, BDKRB2, BIRC5, BMF, BMP1, BMP2, BNIP5, BTG3, C11orf91, CLMB, C19orf48P, C1orf74, C1RL-AS1, C1S, C3, C6orf52, C8orf34, CA13, CAMK2G, CAP2, CAPN5, CAPNS2, CARD9, CASC2, CAV1, CBFA2T3, CCDC121, CCDC148, CCDC88B, CCDC9B, CCDST, CCL20, CCL22, CCN1, CCNA2, CCNG1, CD14, CD300LF, CDC6, CDH13, CDH23, CDHR1, CDHR5, CDT1, CEP55, CFAP20DC, CFAP61, CFTR, CH25H, CHGA, CHORDC1, CHRM4, CHST4, CIITA, CLCF1, CLIC3, CLK1, CLPB, CLSTN3, CNTNAP2, COL1A2, COL27A1, COL2A1, COPB2-DT, COXFA4L3, CPEB2, CPEB3, CRABP2, CREB3L1, CREB5, CSRNP1, CTSV, CXCL11, CXCL6, CXCR2, CYGB, CYP26A1, CYP2B7P, CYP2U1, DECR2, DEPP1, DGCR6, DHCR7, DMBT1, DMD, DNAI4, DNAJA4, DNAJC3-DT, DNAJC9-AS1, DNMT3A, DPYD, DPYSL3, DPYSL4, DTX4, DUS2, DUSP1, DUSP2, DUSP9 (PMID 33660061)
- E2F7, EBF3, EDA2R, EDAR, EGR2, EHMT2, EIF4A1, ELFN2, ELOVL6, ENKUR, ENTPD3, EPHA1, EPN3, EPS8L2, ERN1, ESYT3, ETS2, FAM217B, FAM81B, SACK1D, FBN2, FBP1, FBXO41, FBXW10, FETUB, FGF2, FGFR1, FHL1, FKBP1B, FMO2, FMOD, FOXA3, FOXD2, FUT6, GABRP, GALK1, GALNT12, GALNT6, GDPD3, GEM, GLIPR1L2, GM2A, GNE, GPX8, GRM5, GSDMC, GUSBP1, H1-0, HBA2, HCAR1, HCK, HES4, HID1, HIPK1, HIPK3, HJURP, HLA-DQA1, HLA-DRB5, HLA-V, HSP90AA1, HSPA4L, HYAL2, ICAM1, ICOSLG, IDI1, IFI27, IFI44L, IFI6, IFITM1, IKZF2, IL6, ILDR1, INHA, INSIG1, IQUB, IRX6, ITLN1, JAG1, JHY, KBTBD3, KCNE3, KCNIP3, KCNMB2, KHDRBS3, KIAA0319, KIF23, KIF23-AS1, KIF6, KLHL15, KLHL17, KPNA2, KRT4, KRT7-AS, LAMA1, LAMA5-AS1, LBH, LCA5, LDAH, LDLR, LDLRAP1, LEKR1, LGALS1, LHX6, LINC00641, LINC02395, LINC02783, LINC02901, LMCD1, LOXL4, LPAR5, LRRIQ1, LTBP1, LY6D, LZTS3, MAOA, MAP2, MAP4K2, MAPK12, MAPK13, MATCAP2, MCF2L, MECOM, MED30, MEG3, MEIG1, MESP1, MESP2, METTL1, MIR100HG, MIR3142HG, MOCS1, MROH6, MRPL12, MT1E, MTFR2, MUC2, MUC21, MUC5AC, MYBL2, MYCT1, MYRF, NAALADL2, NAF1, NAGPA, NAP1L2, NAV1, NCR3LG1, NDST1, NEDD9, NEK6 (PMID 33660061)
- NETO2, NFATC4, NFE2, NIPSNAP1, NKD2, NME4, NMU, NPC1L1, NPDC1, NPIPB6, NR2F6, NR4A1, NR4A3, NRARP, NRTN, NT5DC3, NT5E, NUDC, NUDT17, NUDT8, OAS1, OAS3, P3H4, PACSIN1, PACSIN3, PADI2, PADI4, PAQR4, PARD6G-AS1, PAX9, PCF11, PCSK9, PCYOX1, PDE4C, PDZK1IP1, PER1, PERM1, PFKFB4, PGLYRP4, PHGDH, PHYHIP, PI3, PIGA, PILRB, PKMYT1, PLA2G4E, PLA2G4F, PLAAT2, PLCB3, PLEKHG5, PLEKHM3, PLEKHN1, PLPP1, PLXNB3, PNLDC1, PNPLA3, POU2F2, PPCS, PPFIBP1, PPM1F, PPP1R16B, PPP1R9B, PPT2, PRKAR1B, PRKCB, PROM2, PRR11, PRR5L, PRSS16, PRSS36, PSAPL1, PSTPIP1, PTTG1, PUS7, RAB19, RAB27B, RAB37, RAB3D, RABGGTA, RAET1E-AS1, RAMP1, RAP1GAP, RAPGEF3, RARG, RASGEF1B, RBBP8NL, REEP4, RFX8, RGS19, RGS5, RHBDL2, RIMS1, RIPK3, RNASE1, RNF152, RP1, RRM2, RTL8B, RTL8C, SAC3D1, SALL4, SCARNA9, SCD, SCML1, SCN4B, SCRIB, SDCBP2-AS1, SELPLG, SERPINA3, SERPINB2, SF1, SGK1, SH3BP1, SH3RF3, SH3TC2, SHCBP1, SHF, SHH, SHISA2, SHKBP1, SHPK, SIGLEC16, SIGMAR1, SIK1, SIX4, SLAMF8, SLC15A1, SLC25A25, SLC26A1, SLC26A2, SLC26A6, SLC27A4, SLC29A4, SLC33A2, SLC47A2, SLC5A5, SLC5A8, SLC60A1, SLC6A20, SLC7A2, SLC9A4, SLCO3A1, SMIM10L2A, SMO, SNTA1, SOX2, SOX21, SPATA12, SPATA13, SPATA31G1 (PMID 33660061)
- SPC24, SPINK5, SPOCK2, SPP1, SPRR2F, SPTBN4, SSH3, ST3GAL5, ST3GAL6, STARD10, STAU2-AS1, STEAP1, STEAP4, SV2A, SYT7, SYTL5, TACSTD2, TCIRG1, TDRD6, TENT4B, TEX30, TFCP2L1, TGFB2, TGFB3, TGM1, TGM3, THEM6, THEMIS2, TLR3, TMC6, TMEM117, TMEM150A, TMEM200B, TMEM213, TMEM232, TMEM25, TMEM260, TMEM79, TMF1, TNFSF14, TPM2, TRAF3IP3, TRAPPC14, TREM2, TRIM36, TRIM46, TRIM6, TSPAN18, TSPAN8, TSPYL4, TUBB, TUBB6, TULP2, TYSND1, UBE2Q2P1, UBE2S, UNC119, UPK3B, VCAN, VGLL1, VIPR1, WDR49, XKR8, YPEL3, ZBED6, ZBTB41, ZBTB47, ZCWPW1, ZDBF2, ZDHHC12, ZNF221, ZNF264, ZNF467, ZNF469, ZNF618, ZNF792, ZSCAN16 (PMID 33660061)
- ABCC1, ACTN1, ADH7, ALOX12, B4GALNT2, CASP3, CASP7, CASP8, CAT, CBR1, CCL26, CCND1, CD47, CDH1, CDKN2D, CDSN, CERS3, CLDN12, CLDN17, CLDN23, CLDN7, COMT, CRB3, CTNNB1, CXCL8, CYP2C19, CYP2E1, CYP2J2, CYP3A4, CYP3A5, DCXR, DEFB1, DSC2, DSG2, EPB41L3, EPHX1, F11R, FLG, FOS, GLRX2, GPX3, GSR, GSTP1, HMOX1, HSD11B1, ID3, IVL, JUNB, KRT2, KRT76, LCN2, LOXL1, MAFF, MAPK14, MMP9, MSRA, NAT1, NDUFA6, NDUFB4, NDUFS2, NOTCH3, NPTN, PDLIM1, PECAM1, PFKP, PHLDA1, PRDX2, PRDX4, PRNP, S100A9, SCAF4, SELENOS, SERPINA1, SHROOM3, SLC22A3, SLC22A5, SLCO4A1, SOD1, STAT3, STK25, SYK, TJP3, TLR2, XDH (PMID 29505817)
- AKR1B10, ALDH1A3, CEBPB, CXCL1, CXCL2, CXCL5, DDIT3, DNAJB9, EGLN1, HIF1AN, HSPA1A, HSPA5, HSPA8, HSPH1, ITGA6, JUN, KLK7, KRT16, KRT19, KRT7, MIR149, MIR4484, MT2A, NFKBIA, PLAU, PRDX1, SLC1A4, SOD2, TIMP2, VEGFA (PMID 27404394)
- AQP5, CA12, CHI3L1, DNAJB4, GSTA4, HSPA1L, ITGA2, ITGA3, ITGA8, KRT13, KRT14, KRT15, KRT5, LAMB1, LAMB2, LAMC2, MIR378A, MKI67, MMP3, MT1G, NFAT5, NID1, PCNA, TP63 (PMID 27865774)
- ARNT, ATF6B, BNIP3L, DDB2, FTH1, GADD45A, RAD51, TP53, TXN (PMID 29459183)
- MIR1307, MIR29B, MIR30A, MIR33B, MIR4423, MIR551B, MIR92A1, MIR92B, SCNN1A (PMID 33704509)
- LRP8, MIR4435-2HG, NEAT1, NRP1, TNFRSF6B (PMID 28065790)
- CCN2, CXCL14, MIR27B, MMP1 (PMID 29501877)
- FOXJ1 (PMID 25788831)
- UCP2 (PMID 29448087)

Tobacco Smoke Pollution results in increased methylation of intron:
- A2ML1, ABCA17P, ABL1, ACOT11, ACOT12, AHI1-DT, AKT3, ANKS1B, ATP8A2, C2, C2CD2, C2CD3, CASK, CCDC28A-AS1, CCNY, CD300LF, CENPF, CFB, CHIA, CLCN7, CPAP, CRYBB2P1, CSMD2, CTDSP2, CTNND2, CUX1, CYTOR, DIAPH2, DIAPH3, DLG4, DPP10, DYNC2LI1, EDARADD, EDEM2, ERBB4, FBXO33, FGFR2, FOXRED2, FSTL5, GABRA5, GABRB3, GALK2, GDPD4, GID4, GNB1, GOLM2, GUCA1A, HAVCR2, HPCAL1, IL1RAP, INPP4B, ISY1-RAB43, KCNJ6, KIAA1328, LAT2, LINC00624, LSS, MARCHF1, MEIS1, MIR29B2, MKI67, MND1, MYO5B, NAV1, NLRP9, NPAS3, NUDT13, PACS1, PARG, PIGK, PIK3R3, PIK3R5, PRKCA, PRKN, PRMT8, PTPRD, QTMAN, RAB37, RAB4A, RABGEF1, RADIL, RAPGEF3, RB1, RBFOX1, RERE, RGS7BP, RIMBP2, RIN3, RMND5A, RNU5E-1, RORA, RPH3AL, RPS6KA1, RRM1, SANBR, SASH1, SCAF8, SCOC, SCOC-AS1, SCYL2, SDCCAG8, SEC23A, SEC24A, SETBP1, SH3KBP1, SH3RF3, MTREX, SLC43A2, SLC4A4, SMS, SNTG2, SPIRE1, STPG2, STX8, TBC1D9B, TCF7L2, TENM4, TGFBR2, TLN2, TMEM105, TMEM108, TMEM80, TNKS, TUFT1, TXNL1, WDR59, XXYLT1, ZBTB16, ZC3H18, ZNF500 (PMID 31039056)

Tobacco Smoke Pollution results in decreased methylation of gene:
- ABLIM1, ADRA2A, AKAP8L, ANPEP, AP1G2, ATP8B2, ATP9A, AVPR1B, CAPZB, CARS2, CBFA2T3, CCDC88C, CCND2, CD44, CD96, CDH23, CDKN1A, CEP135, CEP68, CHADL, CHLSN, CLCN6, CMSS1, CPAMD8, CSRNP1, ECE1, ETS2, ETV6, F2RL3, FKBP5, FNBP1, FSIP1, GAS7, GATA3, GFI1, GINS2, GLIS1, GNA12, GNG12, GPR15, GPR55, GPX1, HMGA2, HNRNPA1, HNRNPF, HNRNPUL1, HOXB2, IGF1R, IL6R, IQGAP2, ITGA1, ITPK1, AJUBA, KAT6A, KCNQ1OT1, KIAA0087, LCT, LINC-PINT, LINGO3, LPAR6, LPP, LRP5, LRRC8D, MIDEAS, MLXIP, MOB3A, WDR83, MRPL24, MVB12A, NCF4, NCOR2, NEK6, NRXN2, PCBP3, PIK3IP1, PIK3R5, PKMYT1, PLEC, PRR15, PRSS23, PTGDR2, PTPN6, RARA, RASGRP1, RILP, RILPL1, RPL23A, RUNX3, SDCBP2, SEPTIN9, SRSF1, SMIM3, SNAPC2, SNHG15, SORL1, ST7, STING1, STXBP4, TLE3, TNRC18, TRIB1, TRIO, TRIP6, VARS2, VPS26B, WDFY4, XYLT1, ZBTB17, ZC3H3, ZMYND8, ZSCAN5B (PMID 26756918)
- AHRR, ALPG, IER3, PRDM1, PTBP3, WWC3 (PMID 26864933)
- APOL6, HLA-DMB, MAPK8IP3, TYRO3 (PMID 28576685)

Tobacco Smoke Pollution deficiency affects the expression of mRNA:
- ADGRF4, AGR3, ALDH3A1, ANG, ATP2C2, ATP6V1C2, ATP7B, AZGP1, BBOF1, BNIP3, BPIFA1, BPIFB2, CA12, CAPN9, CCDC146, CCDC190, CD1A, CES1, CHST9, CLDN22, CLMN, CSPP1, CCN2, CYP1A1, CYP1B1, CYP2A6, CYSLTR2, DENND11, DNAJC10, DRC9, DSG3, EFCAB12, FAM177B, GCLC, GLDN, GNA14, GOLGA8B, HBEGF, HEPACAM2, HLA-DQA2, HYCC1, IFT57, IGHV1-18, IGHV3-9, IL33R, LDLRAD1, LMAN1, MAGED2, MAPK10, MAPRE3, MIR27B, MUC13, MUC2, NAIP, NME5, NQO1, NUCB2, OLR1, OR14J1, OR4M2, OR52J3, OR5T2, PARVA, PCOTH, PDE4B, PDE8B, PIERCE1, PLCB4, PSG1, RAP1GAP, RNASE4, RP1, RPF2, SAA1, SCARNA4, SCARNA9, SCGB2A1, SERPINB2, SERPINB9, SLC35D2, SLC7A2, SMU1, SNORA1, SNORA20, SNORA2A, SNORA37, SNORA40, SNORA60, SNORA62, SNORD116-1, SNORD116-20, SNORD116-23, SNORD116-24, SNORD116-29, SNORD116-4, SNORD116-6, SNORD116-8, SNORD14E, SNORD38B, SNORD82, SNTN, SPA17, STOX1, TBC1D8, TCP11L2, TCTN2, TFF1, TIPARP, TOX3, TRAV13-2, TRGV5, TSPAN8, UGT1A6, VTRNA1-1, ZKSCAN1, ZNF204P, ZNF474, ZNF91 (PMID 31061400)

Tobacco Smoke Pollution results in increased expression of protein:
- AKR1C2, CALR, CGN, FUCA1, GADD45B, GCLC, GLB1, HSPA5, ME1, NQO1, PCNA, PGD, TGFA (PMID 29505817)
- A2M, AFP, ALB, APOA1, APOA4, FGA, HBG1, HBG2, IGHG1, IGLC1 (PMID 19478969)
- AKR1B10, ALDH1A3, ALDH3A1, CDKN2A, CXCL1, G6PD, GCLM, HMOX1, SQSTM1, TXNRD1 (PMID 29501877)
- APAF1, DDIT3, EIF2AK3, ERN1, FTL, MFN1, MFN2, SOD1, SOD2 (PMID 30579903)
- ATG12, ATG16L1, ATG5, BECN1, CAT, CCL5, CYBA, FOXO1 (PMID 33146789)
- CCL2, IL17A, IL18, NFKBIA, NLRP10, STAT3 (PMID 29501574)
- BAX, CDH2, CDKN1B, SNAI1, SNAI2 (PMID 27087172)
- CSF2, CXCL2, CXCL8, IL6, MMP1 (PMID 18684396)
- EFHD1, KRT8, SERPINA1, VIM (PMID 27189315)
- ICAM1, TIMP1, TP63, VEGFA (PMID 27865774)
- KLF5, MMP2, MMP9, TP53 (PMID 30639269)
- BPI, PLBD1, STOM (PMID 30248390)
- CHRNA5, CHRNA7, GATA2 (PMID 18450646)
- IL1A, IL1B, MMP3 (PMID 27480279)
- ACTA2, EZH2 (PMID 31128153)
- CDKN1A, TLR4 (PMID 24076166)
- HIF1A, MUC5AC (PMID 21544845)
- IFNG, IL4 (PMID 22355401)
- IVL, NECTIN1 (PMID 33660061)
- MUC2, MUC20 (PMID 30291989)
- TGFB1, TGFBR2 (PMID 30572104)
- ABCG2 (PMID 27450509)
- ARG1 (PMID 31525342)
- CD68 (PMID 28720485)
- CTNNB1 (PMID 31606474)
- CYP1A1 (PMID 17070097)
- CYP1B1 (PMID 16996243)
- EGR1 (PMID 20621662)
- METTL3 (PMID 33660100)
- PTGS2 (PMID 17363495)
- RELA (PMID 23824089)
- TLR2 (PMID 27397760)
- TNF (PMID 17450233)
- TNFRSF1A (PMID 28864214)
- WNT5A (PMID 23349696)

Tobacco Smoke Pollution results in decreased methylation of intron:
- ADAM18, ADGRA1, AFF3, AGBL3, AMMECR1, ANK1, ARID4A, ARID4B, AUH, AXIN1, C18orf54, C1S, CYREN, CABCOCO1, CALB2, CCDC57, CDKAL1, CFAP299, CHLSN, CHST11, CIZ1, CNTNAP2, CPLX2, CRADD, CTNNA2, CUL1, ACKR3, DCAF12, EBF3, EDAR, EHD4, EPS15, ETS1, EXOC2, FRYL, GATAD2B, GBA2, GLI2, GLIPR2, GPC6, HS6ST2, IGLC3, INPP5A, KCNG2, KCTD5, KIF24, KLHL3, LINC00707, LOXL2, LPCAT3, LUC7L, MAPK10, MEIS2, MOSPD1, MRPL45, MVB12B, MYO5C, MYT1L, NAALADL2, NCK2, NKX6-3, NMI, NUTM2A-AS1, OPA3, P4HA3, PDE9A, PHF8, PITPNC1, PITX1-AS1, POM121, PSD3, RAB38, RAB4A, RAD51B, RCAN3, RGS12, SERINC5, SH3PXD2A, SLAMF1, SLC25A25, SLC6A12, SLC8A2, SMG6, SNED1, SSBP3, STK39, TACC2, THRAP3, TLE1, TLL1, TMEM235, TMEM243, TMEM266, TRAPPC9, TRPM4, UBAP1, UBR4, VGLL4, VRK3, WFDC3, XKR4, ZBED4, ZBTB46, ZFHX3, ZNF506 (PMID 31039056)

Tobacco Smoke Pollution results in increased methylation of gene:
- ADAMTSL3, ALPI, ANKRD11, APOA5, ARID3B, ATP2A1, BCAT1, BHLHE23, BMP2, BMPR1B, BRCA2, CA4, CACNA1D, CACNB2, CD8B, CHST13, CIB3, COBL, CRTAC1, CRTAM, CRTC1, CUX1, DOCK1, DPYS, EPHA6, FGF23, FLT1, FOLR2, FOXB1, FOXN3, GLT1D1, GP5, GZMH, HIVEP3, HOXD9, INSYN2A, INTS3, ITIH1, KIF1C, LIM2, MIR548I4, MTUS1, MUCL3, MYO18A, MYO1G, NEBL, NKG7, NPPA, NPTX2, NR2F2, NRG1, NTRK3, PACS2, PDZD2, PHF21B, PLA2G7, PRX, PTAFR, RAB27A, RAB3GAP1, RIMS4, RORA, RUNX1T1, SALL3, SCARF2, SELPLG, SH2D7, SLC9D1, STK32A, STK32B, SUMF2, SYT15, TAFA5, TBKBP1, TCOF1, TFAP2C, TREML1, USP10, VIPR2, ZFYVE21, ZNF677 (PMID 26756918)
- DPH5, MCF2L, MIR5189, PCDH9, RCAN1, SORBS1, TLCD5, TSPAN4, ZNF385D (PMID 26864933)
- PGAM5, PTPRN2 (PMID 28576685)
- F2RL3 (PMID 24273234)

Tobacco Smoke Pollution results in increased methylation of promoter:
- ADAM33, BBLN, C6orf62, CYFIP2, DHFR, EIF3D, FGFR2, FPGT, FPGT-TNNI3K, IL4I1, JADE3, KIAA1217, KLHL12, LAMTOR2, LINC00189, LRRIQ3, MIR4750, MLEC, MTRNR2L2, NBPF20, NBPF9, NUS1, PDE4DIP, PLA2G6, SH3GLB1, SHROOM2, SNRPN, SNURF, TBC1D17, TPT1, TPT1-AS1, TRE-CTC1-6, TRF-GAA1-2, UBE2T, UBQLN4, WDR44, WFS1 (PMID 31039056)
- EEF1A1, EIF1, FTL, GPX4, HLA-E, HNRNPA1, HNRNPU, HSP90AA1, HSPA1A, HSPA1B, PABPC1, PCBP1, RGPD5, RPL15, RPL27, RPL36, RPL41, RPLP1, RPS12, RPS27A, RPS29, SMN1, SMN2 (PMID 38552991)
- APC, CADM1, CDH1, CDH13, CDKN1C, CDKN2B, CXCL12, CYP1B1, FHIT, MGMT, MLH1, MTHFR, OPCML, PAX5, RASSF1, RASSF2, SFRP1, TCF21 (PMID 25214829)
- C11orf52, FRMD4A (PMID 24964093)
- CDKN2A (PMID 12117769)

Tobacco Smoke Pollution results in decreased expression of protein:
- CCL5, CSF2, CXCL1, CXCL10, CXCL8, DSG2, JUN, MMP9, NFE2L2, SPRR1A, TMEM231, TP63 (PMID 29505817)
- ATP5PB, CA1, COL1A1, FGA, HBB, KRT18, PNP, PPIB, PRDX1, SERPINB2, TAGLN2 (PMID 27189315)
- CYP11A1, DSC3, EIF4A3, ETFA, FLT1, HPGD, NOTUM, SERPINA1 (PMID 30248390)
- ADIPOQ, C1R, C3, C4B, HPX, SERPINC1 (PMID 19478969)
- BCL2, CYCS, DNM1L, FIS1, OPA1 (PMID 30579903)
- MT-CO1, GPX1, NDUFB8, SDHB, UQCRC2 (PMID 29448087)
- CCND1, CCNE1, CDH1, CTSD (PMID 27087172)
- CDKN2A, CDKN2B, TP53 (PMID 17070097)
- FOXO3, MTOR (PMID 33146789)
- IFNG, TNF (PMID 23851003)
- MMP7, MUC5B (PMID 30291989)
- DNAI1 (PMID 33704509)
- GSK3B (PMID 19429245)
- IL6 (PMID 29501877)
- LORICRIN (PMID 27480279)
- MECP2 (PMID 32147640)
- PPARG (PMID 24188201)
- PTEN (PMID 29501572)
- SLCO2B1 (PMID 27450509)
- TGFBR2 (PMID 20621662)

Tobacco Smoke Pollution results in increased metabolism of protein:
- ACTB, ACTG1, ALDOA, ANXA1, ANXA2, ARHGDIA, CCT2, CFL1, CLIC1, EEF1G, EEF2, ENO1, GAPDH, GSTP1, HSPA5, HSPA8, LDHB, NME1, OLA1, P4HB, PCNA, PDIA3, PDIA6, PPIA, PRDX1, PSMA5, RPSA, TUBA1A, TUBA1B, TUBA1C, TUBA4A, TUBB, TUBB2A, TUBB2B, TUBB3, TUBB4A, TUBB4B, TUBB7P, UBA1, VCP, YWHAE (PMID 23396223)

Tobacco Smoke Pollution results in decreased methylation of promoter:
- APOBEC3G, CCDC144CP, CEP120, COL4A1, COL4A2, DRC10, FAM153A, GSTA4, HBG2, HSPA7, MIR1914, MIR646HG, NID1, PRKAR1B, RPH3AL, RPL39, SLC7A8, SLC9A6, TMEM176A, TMEM176B, TMEM187, TMEM229B, TPCN1, TRD-GTC10-1, TRIM6, TRIM6-TRIM34, TRL-CAG2-1, UCKL1, ZNF890P (PMID 31039056)
- AHRR (PMID 29412867)
- CYP1B1 (PMID 32147640)
- NR3C1 (PMID 24999830)
- RUNX3 (PMID 23724145)

Tobacco Smoke Pollution results in increased methylation of 3' UTR:
- AFAP1, AFAP1-AS1, AUTS2, CHST7, CIDEC, ERCC6L2, HAS1, IL17RE, LINC00092, MYO1C, NAPSA, NR1H2, OXER1, PMS2P2, PMS2P6, SPDYE8, THADA, TRGC1, TRGC2, TRV-CAC4-1, ZNF787 (PMID 31039056)

Tobacco Smoke Pollution results in decreased secretion of protein:
- IL7, MMP1, MMP10, MMP13, MMP2, MMP3, MMP7 (PMID 33660061)
- CXCL8, IL10, IL1B, IL6, TNF (PMID 23851003)
- CCL2, CXCL1 (PMID 28065790)
- CSF2, CXCL10 (PMID 27404394)
- CSF1R (PMID 30291989)
- DEFB4A (PMID 28720485)
- MUC5B (PMID 33704509)

Tobacco Smoke Pollution results in decreased methylation of exon:
- CASZ1, CNTNAP1, DTX1, EXOC3L4, HCN2, HOOK2, ITPKB, JMJD7-PLA2G4B, MRGPRG-AS1, MYO7A, NPAS1, PART1, PATZ1, PLA2G4B, RALBP1, RNF114, SLC9A7, TTC24 (PMID 31039056)

Tobacco Smoke Pollution results in increased secretion of protein:
- CCL5, CSF3, IL1RN, MMP9 (PMID 33660061)
- IL1B, MMP1, TGFA (PMID 27404394)
- CSF2, CXCL1 (PMID 27596523)
- MUC5AC, MUC5B (PMID 30053496)
- CCL2 (PMID 25800949)
- CRP (PMID 30385265)
- CXCL8 (PMID 22048642)
- IL33 (PMID 29673796)
- IL6 (PMID 23824089)
- TNF (PMID 28720485)
- VEGFA (PMID 23618901)

Tobacco Smoke Pollution results in increased methylation of exon:
- ABI2, ACVR1B, ADCY5, CAP1, CELSR3, CHST13, GMIP, HEATR6, IGSF9, INAVA, KIR3DX1, PTPRK, REV1, TONSL, TONSL-AS1, WDR26 (PMID 31039056)

Tobacco Smoke Pollution analog results in increased expression of mRNA:
- CALM1, CD59, COPB2, DDX3X, HSP90B1, SSB, TAX1BP1, TMX1 (PMID 20920546)
- ATF4, DDIT3 (PMID 21703327)
- IL6, PLD1 (PMID 26763395)
- CXCL8 (PMID 22363678)
- CYP1A2 (PMID 28357125)

Tobacco Smoke Pollution results in decreased methylation of enhancer:
- ABCG1, CYTH1, GLIPR2, KCNK9, KLHL20, KNDC1, NDUFV3, PRDX6, RNF38, TMEM235 (PMID 31039056)

Tobacco Smoke Pollution results in decreased methylation of 3' UTR:
- ALPL, ALPG, CALB2, CBARP, DAB2, MYO9B, RHPN1-AS1, SDF4, UCKL1, ZSWIM9 (PMID 31039056)

Tobacco Smoke Pollution results in decreased activity of protein:
- SLC22A2, SLC22A6, SLC22A8, SLC22A9, SLC47A2 (PMID 28629854)
- CFTR (PMID 36594405)
- CYP19A1 (PMID 27189315)
- CYP1A2 (PMID 1913651)
- LCAT (PMID 7751820)
- MAOA (PMID 28057462)

Tobacco Smoke Pollution results in increased expression of protein modified form:
- CASP9, NFKBIA, RELA (PMID 30639269)
- EGFR, GSK3B (PMID 31606474)
- MAPK1, MAPK3 (PMID 30579903)
- CASP3 (PMID 30053496)
- MAP1LC3B (PMID 34524572)

Tobacco Smoke Pollution analog results in increased expression of protein:
- ATF4, ATF6, DDIT3, HSPA5, XBP1 (PMID 25568320)
- HMOX1, NFE2L2, NQO1 (PMID 24733848)

Tobacco Smoke Pollution results in increased activity of protein:
- CASP3, CASP9 (PMID 20060927)
- AHR (PMID 25482063)
- CASP8 (PMID 20118622)
- CYP1A1 (PMID 27189315)
- HSF1 (PMID 34170685)
- NFE2L2 (PMID 27690198)

Tobacco Smoke Pollution analog results in decreased expression of mRNA:
- GPX4, HLA-E, SCD, TXNIP (PMID 20920546)
- IL1A, TNF (PMID 24927667)
- RAPGEF3 (PMID 22363678)

Tobacco Smoke Pollution analog results in increased phosphorylation of protein:
- ATF2, PLD1 (PMID 26763395)
- EIF2AK3, EIF2S1 (PMID 21703327)
- MAPK1, MAPK3 (PMID 22363678)

Tobacco Smoke Pollution results in increased phosphorylation of protein:
- MAPK1, MAPK3 (PMID 20621662)
- CREB1 (PMID 36049621)
- EGFR (PMID 21544845)
- RELA (PMID 23454654)
- STAT3 (PMID 29154797)

Tobacco Smoke Pollution results in increased methylation of enhancer:
- BAIAP3, CLEC4A, GSE1, HS3ST3B1, MAPK8IP3 (PMID 31039056)

Tobacco Smoke Pollution deficiency results in decreased expression of:
- MIR1231, MIR3178, MIR3188, MIR4498, MIR4742 (PMID 27321975)

Tobacco Smoke Pollution deficiency results in increased expression of:
- MIR370, MIR433, MIR4496, MIR485, MIR760 (PMID 27321975)

Tobacco Smoke Pollution results in increased susceptibility to protein polymorphism:
- GSTA1, GSTM1, GSTP1, GSTT1 (PMID 23643483)

Tobacco Smoke Pollution affects the methylation of intron:
- CAMTA1, KAZN, NFATC1 (PMID 31039056)

Tobacco Smoke Pollution affects the activity of protein:
- AHR (PMID 17070097)
- CYP2A6 (PMID 22486895)

Tobacco Smoke Pollution affects the methylation of gene:
- AHRR, CNTNAP2 (PMID 26756918)

Tobacco Smoke Pollution results in increased cleavage of protein:
- CASP3, PARP1 (PMID 30579903)

Tobacco Smoke Pollution analog results in increased secretion of protein:
- CXCL8 (PMID 22363678)
- TNF (PMID 24927667)

Tobacco Smoke Pollution analog results in increased activity of protein:
- CYP1A2 (PMID 28357125)
- PLD1 (PMID 26763395)

Tobacco Smoke Pollution results in increased mutagenesis of gene:
- KRAS, TP53 (PMID 10824542)

Tobacco Smoke Pollution results in decreased expression of:
- PRF1 (PMID 23851003)
- SIRT1 (PMID 24633890)

Tobacco Smoke Pollution results in decreased expression of mRNA alternative form:
- ACVRL1 (PMID 34524572)
